Regulon: Rex regulon
Organism: Desulfovibrio vulgaris Hildenborough
Source: RegPrecise 3
Regulator type: Transcription factor
Regulation mode: repressor
Size: 55 genes in 14 operons
Method: comparative genomics reconstruction; positions are relative to the first gene's start codon
Biological process: Energy metabolism
Effector: NADH
Regulator family: Rex
Regulator locus tag: DVU0916
Regulog: Rex - Desulfovibrionales

Regulated operons:
Operon qrcB-qrcC-qrcD
  Site: TTCGTGAAATATTTCACCTT at -755 (score 5.1)
  qrcB (DVU0694): molybdopterin oxidoreductase, molybdopterin-binding subunit, putative
  qrcC (DVU0693): molybdopterin oxidoreductase, iron-sulfur cluster-binding subunit, putative
  qrcD (DVU0692): molybdopterin oxidoreductase, transmembrane subunit, putative
Operon atpF1-atpF2-atpH-atpA-atpG-atpD-atpC
  Site: TTTGAGCTTTAATTCACAAC at -59 (score 5)
  atpF1 (DVU0780): ATP synthase B' chain (EC 3.6.3.14)
  atpF2 (DVU0779): ATP synthase F0, B subunit
  atpH (DVU0778): ATP synthase delta chain (EC 3.6.3.14)
  atpA (DVU0777): ATP synthase alpha chain (EC 3.6.3.14)
  atpG (DVU0776): ATP synthase gamma chain (EC 3.6.3.14)
  atpD (DVU0775): ATP synthase beta chain (EC 3.6.3.14)
  atpC (DVU0774): ATP synthase epsilon chain (EC 3.6.3.14)
Operon dsrA-dsrB-dsrD
  Site: TTTGTCCAAAAAATCACGAG at -155 (score 4.5)
  dsrA (DVU0402): Sulfite reductase alpha subunit (EC 1.8.99.1)
  dsrB (DVU0403): Sulfite reductase beta subunit (EC 1.8.99.1)
  dsrD (DVU0404): Dissimilatory sulfite reductase D
Operon ppaC
  Site: ATTGTGCTATTTGGCACAAA at -79 (score 5.2)
  ppaC (DVU1636): Manganese-dependent inorganic pyrophosphatase (EC 3.6.1.1)
Operon hysB-hysA
  Site: CGAGCTATATATTTCACAAA at -288 (score 4.1)
  hysB (DVU1917): periplasmic [NiFeSe] hydrogenase, small subunit
  hysA (DVU1918): periplasmic [NiFeSe] hydrogenase, large subunit, selenocysteine-containing
Operon sat
  Site: TTTGTAAATTTTTTCACAAG at -150 (score 5.7)
  sat (DVU1295): Sulfate adenylyltransferase, dissimilatory-type (EC 2.7.7.4)
Operon hupB
  Site: TTTGGGAAAAAAAGCGCAAG at -113 (score 4.5)
  hupB (DVU1795): DNA-binding protein HU-beta (hupB)
Operon null-DVU2059
  Site: CTTGTGGTGTTTTACACAAA at -54 (score 4.1)
  null: metal dependent phosphohydrolase
  DVU2059: Glycosyl transferase, family 2
Operon atpI-atpI2-atpB-atpE-rex
  Site: CTTGTGAACGATTGCACGAA at 61 (score 4.2)
  atpI (DVU0920): ATP synthase protein I
  atpI2 (DVU0919): ATP synthase protein I2
  atpB (DVU0918): ATP synthase A chain (EC 3.6.3.14)
  atpE (DVU0917): ATP synthase C chain (EC 3.6.3.14)
  rex (DVU0916): Redox-sensing transcriptional repressor Rex
Operon apsB-apsA-qmoA-qmoB-qmoC-DVU0851
  Site: ATTGTTAATTCCATCACAAG at -168 (score 4.6)
  apsB (DVU0846): Adenylylsulfate reductase beta-subunit (EC 1.8.99.2)
  apsA (DVU0847): Adenylylsulfate reductase alpha-subunit (EC 1.8.99.2)
  qmoA (DVU0848): quinone-interacting membrane-bound oxidoreductase complex subunit A
  qmoB (DVU0849): quinone-interacting membrane-bound oxidoreductase complex subunit B
  qmoC (DVU0850): quinone-interacting membrane-bound oxidoreductase complex subunit C
  DVU0851: hypothetical protein
Operon dhcA-rnfC-rnfD-rnfG-rnfE-rnfA-rnfB-DVU2798
  Site: CTTGTGAAATAATGTTCTTT at -127 (score 4)
  dhcA (DVU2791): Decaheme cytochrome c associated with Rnf complex
  rnfC (DVU2792): Electron transport complex protein RnfC
  rnfD (DVU2793): Electron transport complex protein RnfD
  rnfG (DVU2794): Electron transport complex protein RnfG
  rnfE (DVU2795): Electron transport complex protein RnfE
  rnfA (DVU2796): Electron transport complex protein RnfA
  rnfB (DVU2797): Electron transport complex protein RnfB
  DVU2798: ApbE family lipoprotein
Operon adk
  Site: CTCGTGAAATTAATGACAAG at -30 (score 5)
  adk (DVU1932): Adenylate kinase (EC 2.7.4.3)
Operon cooM-cooK-cooL-cooX-cooU-cooH-hypA-cooF
  Site: ATTGGGAATCGATTCACAAA at -116 (score 4.4)
  cooM (DVU2286): Carbon monoxide-induced hydrogenase membrane protein CooM
  cooK (DVU2287): Carbon monoxide-induced hydrogenase proton translocating subunit CooK @ selenocysteine-containing
  cooL (DVU2288): Carbon monoxide-induced hydrogenase small subunit CooL
  cooX (DVU2289): Carbon monoxide-induced hydrogenase iron-sulfur protein CooX
  cooU (DVU2290): Carbon monoxide-induced hydrogenase NuoC-like protein CooU
  cooH (DVU2291): Carbon monoxide-induced hydrogenase large subunit CooH
  hypA (DVU2292): [NiFe] hydrogenase nickel incorporation protein HypA
  cooF (DVU2293): Carbon monoxide-induced dehydrogenase iron-sulfur protein CooF (EC 1.2.99.2)
Operon DVU1292-DVU1291-dsrM-dsrK-dsrJ-dsrO-dsrP
  Site: TATGTGAAAAAAATCATTTT at -40 (score 4.1)
  DVU1292: hypothetical protein
  DVU1291: hypothetical protein
  dsrM (DVU1290): Sulfite reduction-associated complex DsrMKJOP protein DsrM (= HmeC)
  dsrK (DVU1289): Sulfite reduction-associated complex DsrMKJOP protein DsrK (=HmeD)
  dsrJ (DVU1288): Sulfite reduction-associated complex DsrMKJOP multiheme protein DsrJ (=HmeF)
  dsrO (DVU1287): Sulfite reduction-associated complex DsrMKJOP iron-sulfur protein DsrO (=HmeA)
  dsrP (DVU1286): Sulfite reduction-associated complex DsrMKJOP protein DsrP (= HmeB)
